Vernolate Biosynthesis (MetaCyc pathway class)

ModelSEED biochemistry holds 10 reactions in this class.

Broader classes: Unsaturated Fatty Acid Biosynthesis; Fatty Acid Biosynthesis; Fatty Acid and Lipid Biosynthesis

Pathways whose reactions all fall in this class (3):
- vernolate biosynthesis I (5 reactions)
- vernolate biosynthesis II (2 reactions)
- vernolate biosynthesis III (3 reactions)